# References for The Cytotoxic Amylin (Amylin) Family (TC 1.C.49)

Anguiano, M., R.J. Nowak, and P.T. Lansbury, Jr. (2002). Protofibrillar islet amyloid polypeptide permeabilizes synthetic vesicles by a pore-like mechanism that may be relevant to Type II diabetes. Biochemistry 41: 11338-11343.
Burns, D.M., L. Stehno-Bittel, and T. Kawase. (2004). Calcitonin gene-related peptide elevates calcium and polarizes membrane potential in MG-63 cells by both cAMP-independent and -dependent mechanisms. Am. J. Physiol. Cell Physiol. 287: C457-467.
Kitamura, K., K. Kangawa, M. Kawamoto, Y. Ichiki, H. Matsuo, and T. Eto. (1992). Isolation and characterization of peptides which act on rat platelets, from a pheochromocytoma. Biochem. Biophys. Res. Commun. 185: 134-141.
Kourie, J.I. and A.A. Shorthouse. (2000). Properties of cytotoxic peptide-formed ion channels. Am. J. Physiol. Cell Physiol. 278: C1063-C1087.